ZBTB32: innate immunity interactions
Curated in InnateDB. Organism: Homo sapiens.

- Ipo13 interacts with ZBTB32 (physical association). two hybrid, PMID 27993670